Organism: Homo sapiens
Category: Metabolite Pathway / Metabolic

Summary:
Phosphatidylcholines (PC) are a class of phospholipids that incorporate a phosphocholine headgroup into a diacylglycerol backbone. They are the most abundant phospholipid in eukaryotic cell membranes and has both structural and signalling roles. In eukaryotes, there exist two phosphatidylcholine biosynthesis pathways: the Kennedy pathway and the methylation pathway. The Kennedy pathway begins with the direct phosphorylation of free choline into phosphocholine followed by conversion into CDP-choline and subsequently phosphatidylcholine. It is the major synthesis route in animals. The methylation pathway involves the 3 successive methylations of phosphatidylethanolamine to form phosphatidylcholine. The first reaction of the Kennedy pathway involves the cytosol-localized enzyme choline/ethanolamine kinase catalyzing the conversion of choline into phosphocholine. Second, choline-phosphate cytidylyltransferase, localized to the endoplasmic reticulum membrane, catalyzes the conversion of phosphocholine to CDP-choline. Last, choline/ethanolaminephosphotransferase catalyzes phosphatidylcholine biosynthesis from CDP-choline. It requires either magnesium or manganese ions as cofactors. A parallel Kennedy pathway forms phosphatidylethanolamine from ethanolamine - the only difference being a different enzyme, ethanolamine-phosphate cytidylyltransferase, catalyzing the second step. Phosphatidylethanolamine is also synthesized from phosphatidylserine in the mitochondrial membrane by phosphatidylserine decarboxylase. Phosphatidylethanolamine funnels into the methylation pathway in which phosphatidylethanolamine N-methyltransferase (PEMT) then catalyzes three sequential N-methylation steps to convert phosphatidylethanolamine to phosphatidylcholine. PEMT uses S-adenosyl-L-methionine as a methyl donor.

Proteins:
Phosphatidylethanolamine N-methyltransferase (PEMT, Q9UBM1); Phosphatidylserine decarboxylase proenzyme (PISD, Q9UG56); Ethanolamine-phosphate cytidylyltransferase (PCYT2, Q99447); Choline/ethanolaminephosphotransferase 1 (CEPT1, Q9Y6K0); Choline kinase alpha (CHKA, P35790); Choline-phosphate cytidylyltransferase A (PCYT1A, P49585)

Metabolites:
Adenosine diphosphate; Adenosine triphosphate; CDP-Choline; CDP-Ethanolamine; Carbon dioxide; Choline; Cytidine monophosphate; Cytidine triphosphate; DG(9D5/11D3/0:0); Ethanolamine; Hydrogen Ion; O-Phosphoethanolamine; PC(9D5/11D3); PE(9D5/11D3); PE-NMe(9D5/11D3); PE-NMe2(9D5/11D3); PS(9D5/11D3); Phosphorylcholine; Pyrophosphate; S-Adenosylhomocysteine; S-Adenosylmethionine

Steps:
1. PS(9D5/11D3) => PE(9D5/11D3) + Carbon dioxide; catalyst: Phosphatidylserine decarboxylase proenzyme (PISD)
2. PE(9D5/11D3) + S-Adenosylmethionine => S-Adenosylhomocysteine + PE-NMe(9D5/11D3); catalyst: Phosphatidylethanolamine N-methyltransferase (PEMT)
3. PE-NMe(9D5/11D3) + S-Adenosylmethionine => S-Adenosylhomocysteine + PE-NMe2(9D5/11D3); catalyst: Phosphatidylethanolamine N-methyltransferase (PEMT); EC 2.1.1.71
4. PE-NMe2(9D5/11D3) + S-Adenosylmethionine => S-Adenosylhomocysteine + PC(9D5/11D3); catalyst: Phosphatidylethanolamine N-methyltransferase (PEMT); EC 2.1.1.71
5. Ethanolamine + Adenosine triphosphate => Adenosine diphosphate + Hydrogen Ion + O-Phosphoethanolamine; catalyst: Choline kinase alpha (CHKA); EC 2.7.1.82
6. Cytidine triphosphate + O-Phosphoethanolamine => CDP-Ethanolamine + Pyrophosphate; catalyst: Ethanolamine-phosphate cytidylyltransferase (PCYT2); EC 2.7.7.14
7. CDP-Ethanolamine + DG(9D5/11D3/0:0) => Cytidine monophosphate + PE(9D5/11D3); catalyst: Choline/ethanolaminephosphotransferase 1 (CEPT1)
8. Choline + Adenosine triphosphate => Adenosine diphosphate + Phosphorylcholine; catalyst: Choline kinase alpha (CHKA)
9. Cytidine triphosphate + Phosphorylcholine => CDP-Choline + Pyrophosphate; catalyst: Choline-phosphate cytidylyltransferase A (PCYT1A); EC 2.7.7.15
10. CDP-Choline + DG(9D5/11D3/0:0) => Cytidine monophosphate + Hydrogen Ion + PC(9D5/11D3); catalyst: Choline/ethanolaminephosphotransferase 1 (CEPT1)

References:
PMID 19915674, PMID 22791820, PMID 10893425, PMID 24387990, PMID 24387991, PMID 7918629, PMID 9083101, PMID 14702039

Pathway: Phosphatidylcholine Biosynthesis PC(9D5/11D3) (SMP0030277, PW031159)